Pathway figure: Schematic diagram of the potential mechanisms for CDDO-Me–mediated Nrf2 activation in CHF
Paper: Therapeutic Effects of Nrf2 Activation by Bardoxolone Methyl in Chronic Heart Failure. Changhai Tian, et al. J Pharmacol Exp Ther. 2019 Dec;371(3):642-651. PMC6849407, F8
Possible Homo sapiens genes, matched automatically to the figure's text: GCLC, NQO1, MT-CO2, AREL1, KEAP1

Caption: A schematic diagram of the potential mechanisms for CDDO-Me–mediated Nrf2 activation in CHF. On the one hand, CDDO-Me promotes the dissociation of Nrf2 from Kelch-like ECH-associated protein 1 (Keap1; a natural Nrf2 inhibitor) in the cytosol, thus translocating to the nucleus where enhanced binding of Nrf2 to CBP promotes pro-antioxidant pathways, and reduced binding of NF-κB to CBP results in the inhibition of the pro-oxidant pathway in CHF. At the same time, Nrf2 binds to its own promoter at AREL1 and AREL2 sites to amplify its antioxidative effects by increasing its own transcription. On the other hand, CDDO-Me may inhibit the binding of NF-κB to DNA and subsequent transcriptional activation through the direct interaction with IκB kinase (IKK) β to prevent NF-κB p65 nuclear translocation. AREL1 and AREL2, Antioxidant Response Element (ARE)-Like Sequence 1 and 2.
